probable oxidoreductase (PA4434)

Organism: Pseudomonas aeruginosa PAO1
Location: Cytoplasmic
General function: oxidation-reduction process
Specific function: oxidoreductase activity